Pathway figure: SBP effects on BMP2-Smad1/5/9-Runx2 signaling pathway
Paper: Sword Bean (Canavalia gladiata) Pods Induce Differentiation in MC3T3-E1 Osteoblast Cells by Activating the BMP2/SMAD/RUNX2 Pathway. Yu Jin Hwang, et al. Nutrients. 2023 Oct;15(20). PMC10610144, F7
Candidate Homo sapiens genes, from OCR of the figure and alias matching: SMAD1, SMAD5, SMAD9, BMP2, RUNX2, SPARC

Caption: Schematic representation of SBP effects on BMP2-Smad1/5/9-Runx2 signaling pathway. BMP (Bone morphogenetic protein2), BMPR (BMP receptor), RUNX2 (Runt-related transcription factor 2), OPN (Osteopontin), OCN (Osteocalcin), SPARC (Secreted protein acidic and cysteine-rich), ALP (Alkaline phosphatase), COL-I (Type I collagen).
